Organism: Proteus mirabilis HI4320
Source: RegPrecise 3
Regulator type: RNA regulatory element
Size: 1 genes in 1 operons
Method: comparative genomics reconstruction; positions are relative to the first gene's start codon

Regulated operons:
Operon ribB
  Element: AATAGCATCAGTGGG... at -126 (score 116.3)
  ribB (PMI2353): 3,4-dihydroxy-2-butanone 4-phosphate synthase

Regulon: FMN regulon
Biological process: Riboflavin biosynthesis
Effector: Flavin mononucleotide
Regulator family: RF00050
Regulog: FMN - Enterobacteriales
